MNXR185323: reaction in the MetaNetX namespace

Reaction: ACP + 2-oxo-3-(phosphooxy)propyl 7-methyl-3-oxooctanoate = 7-methyl-3-oxooctanoyl-ACP + dihydroxyacetone phosphate
Not balanced or not checked.
Compounds:
- ACP (MNXM740696; seedM:cpd11493)
- 2-oxo-3-(phosphooxy)propyl 7-methyl-3-oxooctanoate (MNXM818442; metacycM:CPD-19933), C12H19O8P, charge -2, SMILES CC(C)CCCC(=O)CC(=O)OCC(=O)COP(=O)([O-])[O-]
- 7-methyl-3-oxooctanoyl-ACP (MNXM743770; seedM:cpd36197), C23H40N3O10PS*2, charge 0, SMILES [*][NH2+][C@@H](COP(=O)([O-])OCC(C)(C)[C@@H](O)C(=O)NCCC(=O)NCCSC(=O)CC(=O)CCCC(C)C)C([*])=O
- dihydroxyacetone phosphate (MNXM77; chebi:57642), C3H5O6P, charge -2, SMILES O=C(CO)COP(=O)([O-])[O-]

The same reaction in each source database:
- ModelSEED rxn43711: Glycerone-phosphate + 7-methyl-3-oxooctanoyl-ACP = ACP + 2-oxo-3-(phosphooxy)propyl 7-methyl-3-oxooctanoate
